1 reaction in ModelSEED biochemistry, ordered through shared intermediates.

1. alkaline phosphomonoesterase (rxn19037): H2O + Orthophosphoric-Monoesters <=> Phosphate + H+ + Alcohols. EC 3.1.3.1, 3.1.3.2

Name of this MetaCyc pathway: phosphate acquisition
Classes: Phosphorus Compound Metabolism; Inorganic Nutrient Metabolism; Degradation/Utilization/Assimilation